Hid arbitrates collective cell death in the Drosophila wing
Hid arbitrates collective cell death in the Drosophila wing. Gianella Garcia-Hughes, et al. Mech Dev. ;138 Pt 3:349-355. PMC4679717, F7

By eclosion, transcriptional regulation has loaded wing epithelial cells with abundant Hid protein, but the action of this IAP antagonist is putatively locked (Abdelwahid, Yokokura et al.) and cells remain alive. Bursicon is released into the hemolymph and binds to DLGR2. The Bursicon/ DLGR2 signaling pathway (dashed arrows) could modify Hid* or alter Hid* localization, enabling active Hid to trigger collective PCD.
